Plscr1 (Phospholipid scramblase 1, Q9JJ00), Mus musculus
========================================================

Lipid metabolism enzyme curated in SwissLipids (SLP:000000348). Curated reactions: 1.

- 1,2-diacyl-sn-glycero-3-phospho-L-serine => 1,2-diacyl-sn-glycero-3-phospho-L-serine [RHEA:38664]